Organism: Homo sapiens

Components:
HAS3 (Hyaluronan synthase 3, UniProt O00219)
HAS1 (Hyaluronan synthase 1, UniProt Q92839)

EC: 2.4.1.212
Rhea reactions: RHEA:12528, RHEA:20465
Evidence: physical interaction evidence used in manual assertion (ECO:0000353); intact:EBI-16628797
References: PMID 25795779, PMID 26474840

Complex: HAS1-HAS3 hyaluronan biosynthesis complex
Complex Portal accession: CPX-8410
Also called: HAS1-HAS3 UDP-N-acetylglucosamine transferase complex; HAS complex

Glycosyltransferase required for the elongation of hyaluronan, a glycosaminoglycan present in the pericellular and extracellular matrix. Has enzyme complex catalyze the alternating transfer of UDP-alpha-D-glucuronate(3-) (CHEBI:58052) in beta 1-3 linkage to N-acetylglucosamine and UDP-N-acetyl-alpha-D-glucosamine(2-) (CHEBI:57705) in beta 1-4 linkage to glucuronic acid. The combination of HAS enzymes and the cellular environment have specific effects on Hyaluronan biosynthesis.

Properties: The domain for HAS homo- and heteromeric formation is located close to the N-terminal part of the enzymes but there is at least one other binding domain between the HAS polypeptides that resides outside of the N-terminal region, closer to the C-terminal.

Gene Ontology: Golgi apparatus (GO:0005794); hyaluronan biosynthetic process (GO:0030213); plasma membrane (GO:0005886); hyaluronan synthase activity (GO:0050501); UDP-N-acetylglucosamine transferase complex (GO:0043541)